Text mining of the figure suggests these Homo sapiens genes: IFIT3, MX2, IFIT2, OAS1, STAT2, IFIT1, MX1, ISG15, SERPINB3, S100A7, CALML5, IL1B, JAK1, JAK3, STAT3, S100A12, SBSN, JAK2

Caption: Integrated protein-protein interaction network and enriched biological pathways of dysregulated proteins in XPC KO UVB-irradiated cells compared to wild-type UVB-irradiated cells, highlighting JAK/STAT signaling. (A) This figure presents an integrated view of the top dysregulated proteins (upregulated) in XPC knockout (KO) cells following UVB irradiation compared to wild-type (WT) UVB-irradiated cells. The protein-protein interaction (PPI) network, constructed using STRING database v11.5, reveals extensive associations among 13 key upregulated proteins—MX1, MX2, SERPINB3, S100A12, IFIT1, IFIT2, IFIT3, IL-1β, S100A7, CALML5, OAS1, IRF9, and ISG15—along with JAK/STAT family members (JAK1, JAK2, JAK3, STAT1, STAT2, STAT3), previously identified as a dysregulated upstream kinase cluster. The network underscores the central role of immune and interferon-related signaling. (B) In parallel, enrichment analysis using g: Profiler v2.1 revealed significant clustering of these proteins into common biological pathways based on Reactome database annotations. The most prominent pathways include Type I interferon-alpha/beta signaling, general interferon signaling, and cytokine signaling in the immune system. Together, these findings suggest a strong immune and interferon-driven response in XPC KO cells upon UVB exposure, mediated in part by JAK/STAT signaling. STRING analysis was used exclusively as a hypothesis-generating and visualization tool to contextualize dysregulated proteins within known signaling networks and was not intended to infer novel physical protein–protein interactions
Paper: Type I interferon signaling defines a novel disease signature in xeroderma pigmentosum C human keratinocytes. Ali Nasrallah, et al. Sci Rep. 2026;16(NA). PMC12910064, F6
Pathway figure: Integrated protein-protein interaction network and enriched biological pathways of dysregulated proteins in XPC KO UVB-irradiated cells compared to wild-type UVB-irradiated cells, highlighting JAK/STAT signaling
